ERAS (Homo sapiens): relations recorded in Comparative Toxicogenomics Database
This database curates links between chemicals and genes. Its gene-to-gene pairs are inferred by rule, often only because both genes are linked to the same chemical, so the cited papers may not show a direct effect.

ERAS is affected by CGP 52608 [PMID 28238834]; Licochalcone B [PMID 33647349]; benzo[a]pyrene [PMID 27901495]; valproic acid [PMID 29154799].
ERAS is in a complex with RORA.